Ddx19a: innate immunity interactions
Curated in InnateDB. Organism: Mus musculus.

Eed interacts with Ddx19a (physical association). coimmunoprecipitation, stem cell, embryo, PMID 24457600; affinity chromatography technology, PMID 24457600